Irak1 (MGI:MGI:107420)
GO-CAM causal activity model. Organism: Mus musculus.

Annotated activities:
- Irak1 has interleukin-1 receptor binding; input Il1r1 [physical interaction: PMID 15292196]
- Irak1 has kinase activity [sequence orthology: GO_REF:0000008]
- Irak1 acts causally upstream of or within response to lipopolysaccharide (occurs in peritoneal macrophage) [direct assay: PMID 10549626]
- Irak1 acts causally upstream of or within toll-like receptor 2 signaling pathway (occurs in peritoneal macrophage) [direct assay: PMID 10549626]
- Irak1 acts causally upstream of or within protein autophosphorylation [direct assay: PMID 12054681]
- Irak1 acts causally upstream of or within positive regulation of canonical NF-kappaB signal transduction [sequence orthology: GO_REF:0000008]
- Irak1 acts causally upstream of or within cytokine-mediated signaling pathway [direct assay: PMID 15292196]
- Irak1 acts causally upstream of or within positive regulation of canonical NF-kappaB signal transduction (occurs in T cell) [direct assay: PMID 12054681]
- Irak1 acts causally upstream of or within interleukin-1-mediated signaling pathway (occurs in T cell) [direct assay: PMID 12054681]
- Irak1 acts causally upstream of or within protein autophosphorylation (occurs in peritoneal macrophage) [direct assay: PMID 10549626]
- Irak1 acts causally upstream of or within response to lipopolysaccharide (occurs in macrophage) [direct assay: PMID 12855817]
- Irak1 acts causally upstream of or within response to peptidoglycan [direct assay: PMID 10549626]
- Irak1 acts causally upstream of or within lipopolysaccharide-mediated signaling pathway (occurs in macrophage) [direct assay: PMID 12855817]
- Irak1 acts causally upstream of or within toll-like receptor 4 signaling pathway (occurs in peritoneal macrophage) [direct assay: PMID 10549626]
- Irak1 acts causally upstream of or within lipopolysaccharide-mediated signaling pathway (occurs in peritoneal macrophage) [direct assay: PMID 10549626]
- Irak1 has protein binding; input Irak1bp1 [physical interaction: PMID 11096118]
- Irak1 has protein kinase activity; occurs in peritoneal macrophage [direct assay: PMID 10549626]
- Irak1 has protein kinase activity [sequence orthology: GO_REF:0000008]